Relations of Homo sapiens LIPJ in Comparative Toxicogenomics Database, through Pathway Commons

LIPJ is affected by N(alpha)-methyl-L-tryptophan [PMID 31054353]; S-(1,2-dichlorovinyl)-L-cysteine [PMID 35811015]; benzo[a]pyrene [PMID 27901495]; lipopolysaccharide [PMID 35811015]; valproic acid [PMID 29154799].